MalR regulon
Streptococcus thermophilus CNRZ1066, RegPrecise 3

Biological process: Maltose utilization; Maltodextrin utilization
Effector: Maltose
Regulator family: LacI
Regulator locus tag: str1014
Regulog: MalR - Streptococcaceae
Regulator type: Transcription factor
Regulation mode: repressor
Size: 3 genes in 2 operons
Method: comparative genomics reconstruction; positions are relative to the first gene's start codon

Regulated operons:
Operon malR
  Site: TTATGAAACCGTTATCATAA at -109 (score 5.3)
  malR (str1014): Maltose utilization transcriptional regulator MalR, LacI family
Operon malM-malP
  Site: ACGTGCAACCGTTTGCATTA at -57 (score 5.6)
  malM (str1013): 4-alpha-glucanotransferase (amylomaltase) (EC 2.4.1.25)
  malP (str1012): Maltodextrin phosphorylase (EC 2.4.1.1)
